CACNA1B mutation
KEGG variant 774v1, Homo sapiens
Type: Loss of function
Gene: CACNA1B  voltage-dependent N-type calcium channel subunit alpha-1B isoform 1

[Variations]
mutations; OmimVar: 601012

[Networks]
Calcium signaling (nt06528)
Neuroactive ligand signaling (nt06544)

[Diseases]
Neurodevelopmental disorder with seizures and nonepileptic hyperkinetic movements (H02859)

[References]
Gorman KM et al. Bi-allelic Loss-of-Function CACNA1B Mutations in Progressive Epilepsy-Dyskinesia. Am J Hum Genet 104:948-956 (2019) doi:10.1016/j.ajhg.2019.03.005
